Grxcr1 mouse PMID:35235570
Organism: Mus musculus
Type: Gene Ontology causal activity model

Activities in causal order:
1. activity of Grxcr1 [PMID 35235570]
   is causally upstream of or within step 2 (cell morphogenesis) [PMID 35235570]

2. cell morphogenesis
   occurs in: cochlea auditory hair cell [PMID 35235570]

3. activity of Grxcr1 [PMID 35235570]
   is causally upstream of or within auditory receptor cell stereocilium organization [PMID 35235570]

4. activity of Grxcr1 [PMID 35235570]
   is causally upstream of or within step 5 (response to calcium ion) [PMID 35235570]

5. response to calcium ion
   occurs in: cochlea auditory hair cell [PMID 35235570]

6. activity of Grxcr1 [PMID 35235570]
   is causally upstream of or within calcium ion transmembrane transport [PMID 35235570]

7. activity of Grxcr1 [PMID 35235570]
   is causally upstream of or within sensory perception of sound [PMID 35235570]

8. activity of Grxcr1 [PMID 35235570]
   is causally upstream of or within response to acetylcholine [PMID 35235570]

9. activity of Grxcr1 [PMID 35235570]
   is causally upstream of or within step 10 (exocytosis) [PMID 35235570]

10. exocytosis
   occurs in: cochlear inner hair cell [PMID 35235570]

11. activity of Grxcr1 [PMID 35235570]
   is causally upstream of or within step 12 (plasma membrane organization) [PMID 35235570]

12. plasma membrane organization
   occurs in: cochlear outer hair cell [PMID 35235570]

Gene products: Grxcr1